Data on one enzyme class from the literature (BRENDA)
Reaction: 1-deoxy-11-oxopentalenate + NADPH + H+ + O2 = pentalenolactone D + NADP+ + H2O

Substrates and products:
- 1-deoxy-11-oxopentalenic acid + NADPH + H+ + O2 => pentalenolactone D + NADP+ + H2O; Streptomyces exfoliatus, Streptomyces arenae, Streptomyces arenae TU46, Streptomyces exfoliatus UC5319, Streptomyces arenae TUE469 [Seo 2011]

Cofactors:
- FAD (the enzyme contains one bound FAD molecule); Streptomyces exfoliatus, Streptomyces arenae [Seo 2011]

Subunits:
- x * 66915, His6-tagged enzyme, MALDI-TOF mass spectrometry; Streptomyces arenae [Seo 2011]
- x * 67480, His6-tagged enzyme, MALDI-TOF mass spectrometry; Streptomyces exfoliatus [Seo 2011]

Molecular weight:
- 66915 Da (x * 66915, His6-tagged enzyme, MALDI-TOF mass spectrometry); Streptomyces arenae [Seo 2011]
- 67480 Da (x * 67480, His6-tagged enzyme, MALDI-TOF mass spectrometry); Streptomyces exfoliatus [Seo 2011]

Cloning:
- expressed in Escherichia coli BL21(DE3) cells; Streptomyces exfoliatus, Streptomyces arenae [Seo 2011]

Purification:
- Ni-NTA column chromatography; Streptomyces exfoliatus, Streptomyces arenae [Seo 2011]

Enzyme: EC 1.14.13.170: pentalenolactone D synthase.
Class: Oxidoreductases > Acting on paired donors, with incorporation or reduction of molecular oxygen > With NADH or NADPH as one donor, and incorporation of one atom of oxygen into the other donor
Synonyms: Baeyer-Villiger monooxygenase, penE, pntE
MetaCyc pathways: pentalenolactone biosynthesis
Protein:
- Streptomyces arenae, Streptomyces arenae TU46, Streptomyces exfoliatus, Streptomyces exfoliatus UC5319 [Seo 2011]
Names used:
- Baeyer-Villiger monooxygenase; Streptomyces exfoliatus, Streptomyces arenae [Seo 2011]
- penE; Streptomyces exfoliatus [Seo 2011]
- pntE; Streptomyces arenae [Seo 2011]

References:
[Seo 2011] Seo, M.J.; Zhu, D.; Endo, S.; Ikeda, H.; Cane, D.E. Genome mining in Streptomyces. Elucidation of the role of Baeyer-Villiger monooxygenases and non-heme iron-dependent dehydrogenase/oxygenases in the final steps of the biosynthesis of pentalenolactone and neopentalenolactone (2011), Biochemistry, 50, 1739-1754.